Organism: Streptococcus suis (strain 98HAH33)

Sub-pathway: D-tagatose 6-phosphate from D-galactose 6-phosphate
Step 1 of 1: Galactose-6-phosphate isomerase subunit LacB, gene lacB (SSU98_1057), UniProt A4W1H6, EC 5.3.1.26
  aldehydo-D-galactose 6-phosphate = keto-D-tagatose 6-phosphate [RHEA:13033]
  Evidence for the pathway: by sequence model

Pathway: D-galactose 6-phosphate degradation (carbohydrate metabolism) in Streptococcus suis (strain 98HAH33).
